MNXR180200: TR_met38_c_p

Reaction: 5-O-(1-carboxyvinyl)-3-phosphoshikimate [side 1] = 5-O-(1-carboxyvinyl)-3-phosphoshikimate [side 2]
Mass and charge balanced. Transport between compartments.
Compounds:
- 5-O-(1-carboxyvinyl)-3-phosphoshikimate (MNXM1365; chebi:57701), C10H9O10P, charge -4, SMILES C=C(O[C@@H]1CC(C(=O)[O-])=C[C@@H](OP(=O)([O-])[O-])[C@H]1O)C(=O)[O-]

The same reaction in each source database:
- ModelSEED rxn32664 (TR_met38_c_p): 5-O--1-Carboxyvinyl-3-phosphoshikimate [inside] = 5-O--1-Carboxyvinyl-3-phosphoshikimate [outside]
